Organism: Idiomarina loihiensis (strain ATCC BAA-735 / DSM 15497 / L2-TR)

Sub-pathway: riboflavin from 2-hydroxy-3-oxobutyl phosphate and 5-amino-6-(D-ribitylamino)uracil
Step 1 of 2: 6,7-dimethyl-8-ribityllumazine synthase, gene ribH (IL2142), UniProt Q5QVF0, EC 2.5.1.78
  (2S)-2-hydroxy-3-oxobutyl phosphate + 5-amino-6-(D-ribitylamino)uracil = 6,7-dimethyl-8-(1-D-ribityl)lumazine + phosphate + 2 H2O + H(+) [RHEA:26152]
  Function: Catalyzes the formation of 6,7-dimethyl-8-ribityllumazine by condensation of 5-amino-6-(D-ribitylamino)uracil with 3,4-dihydroxy-2-butanone 4-phosphate. This is the penultimate step in the biosynthesis of riboflavin.
  Evidence for the pathway: by sequence model

Pathway: riboflavin biosynthesis (cofactor biosynthesis) in Idiomarina loihiensis (strain ATCC BAA-735 / DSM 15497 / L2-TR).
